SRPRB: pathway-derived functional interactions
Reactome functional interaction network. Organism: Homo sapiens.

SRPRB is functionally linked, without direction, to [same complex, shared input] FAU, RPL10, RPL10A, RPL11, RPL12, RPL13, RPL13A, RPL14, RPL15, RPL17, RPL18, RPL18A, RPL19, RPL21, RPL22, RPL23, RPL23A, RPL24, RPL26, RPL27, RPL27A, RPL28, RPL29, RPL3, RPL30, RPL31, RPL32, RPL34, RPL35, RPL35A, RPL36, RPL36A, RPL37, RPL37A, RPL38, RPL39, RPL4, RPL41, RPL5, RPL6, RPL7, RPL7A, RPL8, RPL9, RPLP0, RPLP1, RPLP2, RPS10, RPS11, RPS12, RPS13, RPS14, RPS15, RPS15A, RPS16, RPS17, RPS18, RPS19, RPS2, RPS20, RPS21, RPS23, RPS24, RPS25, RPS26, RPS27, RPS27A, RPS28, RPS29, RPS3, RPS3A, RPS4X, RPS4Y1, RPS5, RPS6, RPS7, RPS8, RPS9, RPSA, SRP14, SRP19, SRP54, SRP68, SRP72, SRP9, UBA52.
SRPRB is functionally linked, without direction, to [same complex] SRPRA.
SRPRB is functionally linked, without direction, to [shared input] DDOST, RPN1, RPN2, SEC61B, SEC61G, SSR1, SSR2, SSR3, SSR4, TRAM1.